Text mining of the figure suggests these Homo sapiens genes: SLC16A2, DIO2, SOX2

Caption: Thyroid hormone signaling regulates adult neurogenesis in the hippocampus, the subventricular zone and, potentially, the hypothalamus. (A) In the hippocampal niche (SGZ), NSC gives rise proliferating progenitors (2a) and then, more committed progenitors (2b) and post-mitotic neuroblasts (type 3). Type 3 progenitors give rise to immature and mature granule neurons. A role of T3, in concert with TRα1, has been observed in non-proliferating progenitors, from type 2b cells to mature granule cell neurons. Adult-onset hypothyroidism or TRα1 overexpression (TRα2−/− mice) alters survival of post-mitotic neuroblasts, decreasing hippocampal neurogenesis. (B) In the adult SVZ, lining the lateral ventricle, three main cell types are located: NSCs that divide asymmetrically to give rise to proliferating progenitors. Progenitors divide rapidly producing neuroblasts that migrate along the rostral migratory stream (RMS) to the olfactory bulb (OB) where they differentiate into interneurons. SOX2 and TRα1 are inversely expressed within the SVZ: cells expressing high levels of TRα1 express low levels of SOX2 (neuroblasts). T3 is involved in both progenitor proliferation and determination. TRα1 overexpression in NSC and progenitors drives progenitor commitment toward a neuronal phenotype since cells overexpressing TRα1 are found in clusters entering the RMS. (C) In the adult hypothalamus, the third ventricle is lined by ependymal cells (in gray) interspersed with tanycytes (in blue). Some of these tanycytes are stem cells. They possess a long process that projects into hypothalamic nuclei (in pink). Some recent data support the idea that tanycytes are able to generate new neurons that migrate into adjacent hypothalamic nuclei. Tanycytes express many key actors of the TH pathway (Dio2, OATP1C1, and MCT8) thus, facilitating TH entry into the hypothalamus. These tanycytes could be considered as an “integrative platform” relaying central and peripheral signals to adapt adult neurogenesis to food intake and energy metabolism. A key role of TH in the regulation of adult hypothalamic neurogenesis is an exciting hypothesis.
Paper: Thyroid Hormone Signaling and Adult Neurogenesis in Mammals. Sylvie Remaud, et al. Front Endocrinol (Lausanne). 2014;5:62. PMC4009442, Figure 1
Pathway figure: Thyroid hormone signaling regulates adult neurogenesis in the hippocampus, the subventricular zone and, potentially, the hypothalamus
